# Lofexidine (INN)
KEGG drug D08141

Properties
- Formula: C11H12Cl2N2O
- Exact mass: 258.0327
- Mol weight: 259.1318

Efficacy
- Antihypertensive, Vasodilator, alpha2-Adrenergic receptor agonist

Targets
- ADRA2

Pathways of the targets
- Neuroactive ligand-receptor interaction (hsa04080)

Interactions
- Drug interaction

Class
- Cardiovascular agent
- DG01456  Adrenergic receptor agonist
- DG01450  alpha-Adrenergic receptor agonist
- DG01449  alpha2-Adrenergic receptor agonist

Classification
- Anatomical Therapeutic Chemical (ATC) classification > N NERVOUS SYSTEM > N07 OTHER NERVOUS SYSTEM DRUGS > N07B DRUGS USED IN ADDICTIVE DISORDERS > N07BC Drugs used in opioid dependence > N07BC04 Lofexidine
- Drug groups > Cardiovascular agent > DG01456  Adrenergic receptor agonist > DG01450  alpha-Adrenergic receptor agonist > DG01449  alpha2-Adrenergic receptor agonist > DG01001  Lofexidine
- Target-based classification of drugs > G Protein-coupled receptors > Rhodopsin family > Adrenaline > ADRA2

Comment
- ATC code: N07BC04
- Chemical structure group: DG01001
- Product (DG01001): D04765<US>

Cross-references
- CAS: 31036-80-3
- PubChem: 96024831
- LigandBox: D08141
- NIKKAJI: J20.359I
